Text mining of the figure suggests these Homo sapiens genes: YES1, YTHDF2, YBX1, RBM15, VEGFA, MTOR, DCN, HEIH, OTUB2, GSC, CASP3, NAE1, BAX, CXCL10, SMAD2, METTL3, RASSF8, DNMT1, SEMA3F, TPM1, AZGP1P2, UBA1, FTO-IT1, CCL13, MRC1, METTL14

Caption: Specific mechanisms of RBM15 involvement in various diseases. (A) In the process of hepatocellular carcinoma, RBM15 triggers a series of complex biochemical reactions by promoting the methylation of mRNAs, such as YES1, VEGFA, and cFAM210A, and ultimately accelerates the process of malignant transformation in the liver. (B) In lung cancer, RBM15 inhibits iron death of cancer cells by suppressing the TGF-β/Smad2 pathway on the one hand and inhibits the protein level of RASSF8 on the other to promote cancer progression. (C) In cervical cancer, RBM15 is regulated by HPV E6 and actively promotes cancer progression by regulating downstream molecules or pathways, such as OTUB2, c-myc, JAK-STAT, DCN, and HEIH. (D) In prostate cancer, RBM15 plays a dual role: on the one hand, it interacts with p53 and FTO-IT1 to regulate the cell cycle or cooperates with UBA1 and AZGP1P2 to promote apoptosis; on the other hand, it enhances the resistance of the cells to docetaxel by mediating the R-loop methylation to be recognized by IGF2BPs. (E) In glioblastoma, miR-184-3p released by neurons is taken up by glioma stem cells and activates RBM15-mediated DLG methylation, contributing to the malignant transformation of normal cells. (F) In breast cancer, RBM15 provides favorable conditions for cancer development mainly by regulating the metabolic pathway of serine and glycine. (G) RBM15 also exacerbates the severity of myocardial infarction, aortic aneurysm, and entrapment, and abdominal aortic aneurysm by modifying NAE1, glycolysis-related molecules, and CASP3 through m6A methylation, respectively. (H) In the immune system, RBM15 plays a regulatory role and affects the infiltration status of immune cells, including macrophage polarization, activity, and function of T cells, B cells, dendritic cells, and natural killer cells
Paper: RBM15 in diseases: Molecular mechanisms and clinical opportunities from RNA m6A methylation. Fengze Li, et al. Genes Dis. 2026 May;13(3). PMC12886524, F3
Pathway figure: Specific mechanisms of RBM15 involvement in various diseases
